MNXR185557: aromatase

Reaction: testosterone (MNXM1363892) + 3 Reduced flavin (MNXM728242) + 3 O2 (MNXM735438) = formate (MNXM39) + 3 Flavin (MNXM729101) + 17beta-estradiol (MNXM733896) + 4 H2O (WATER)
Not balanced or not checked.
Compounds:
- testosterone (MNXM1363892; chebi:17347), C19H28O2, charge 0, SMILES C[C@]12CC[C@H]3[C@@H](CCC4=CC(=O)CC[C@@]43C)[C@@H]1CC[C@@H]2O
- Reduced flavin (MNXM728242; seedM:cpd21035), C12H11N4O2*, charge 0, SMILES [*]N1C2=CC(C)=C(C)C=C2NC2C(=O)NC(=O)N=C21
- O2 (MNXM735438; chebi:15379), O2, charge 0, SMILES O=O
- formate (MNXM39; chebi:15740), CHO2, charge -1, SMILES [H]C(=O)[O-]
- Flavin (MNXM729101; seedM:cpd11630), C12H9N4O2*, charge 0, SMILES [*]N1C2=CC(C)=C(C)C=C2N=C2C(=O)NC(=O)N=C21
- 17beta-estradiol (MNXM733896; chebi:16469), C18H24O2, charge 0, SMILES C[C@]12CC[C@@H]3C4=CC=C(O)C=C4CC[C@H]3[C@@H]1CC[C@@H]2O
- H2O (WATER; mnx:WATER), H2O, charge 0, SMILES [H]O[H]
EC numbers: 1.14.14.14 (aromatase)

The same reaction in each source database:
- ModelSEED rxn44135: 3 O2 + Testosterone + 3 Reduced flavin = 4 H2O + Formate + 4 H+ + Estradiol + 3 Flavin
